catechol degradation to 2-hydroxypentadienoate II (MetaCyc pathway; reactions matched in BKMS-react)

1. catechol + O2 = 2-hydroxymuconate-6-semialdehyde
   enzyme: 3-carboxyethylcatechol 2,3-dioxygenase (EC 1.13.11.16) [Escherichia coli K-12 mhpB]; catechol 2,3-dioxygenase (EC 1.13.11.2) [Bacillus subtilis subsp. subtilis str. 168 catE]; chloridazon-catechol dioxygenase (EC 1.13.11.36); hydroxyquinol 1,2-dioxygenase (EC 1.13.11.37); biphenyl-2,3-diol 1,2-dioxygenase (EC 1.13.11.39)
   note: natural substrates
   ids: KEGG R00816; MetaCyc CATECHOL-23-DIOXYGENASE-RXN; SABIO-RK 1159; BRENDA BR40485
2. 2-hydroxymuconate-6-semialdehyde + NAD+ + H2O = (2Z,4E)-2-hydroxyhexa-2,4-dienedioate + NADH + 2 H+
   enzyme: aminomuconate-semialdehyde dehydrogenase (EC 1.2.1.32) [Homo sapiens ALDH8A1; Mus musculus Aldh8a1]; 2-hydroxymuconate-6-semialdehyde dehydrogenase (EC 1.2.1.85)
   note: natural substrates
   ids: KEGG R02762; MetaCyc RXN-8527; BRENDA BR50236,BS258087,BS370776
3. (2Z,4E)-2-hydroxyhexa-2,4-dienedioate = (3E)-2-oxohex-3-enedioate
   enzyme: 2-hydroxymuconate tautomerase (EC 5.3.2.6) [Bacillus subtilis subsp. subtilis str. 168 ywhB];  (EC 5.3.2.M1)
   note: |FRAME: CPD-13339| spontaneously converts to |FRAME: CPD-8742| in an aqueous solution, but the process is slow (about a 7-min half-life under the experimental conditions) |CITS: [9573204]|.; natural substrates
   ids: KEGG R03966; MetaCyc RXN-12354,RXN-8529; SABIO-RK 3703; BRENDA BR50210,BS419260,BS419261,BS419897
4. (3E)-2-oxohex-3-enedioate + H+ = (2Z)-2-hydroxypenta-2,4-dienoate + CO2
   enzyme: 2-oxo-3-hexenedioate decarboxylase (EC 4.1.1.77)
   note: natural substrates
   ids: MetaCyc 4.1.1.77-RXN
Gene names in square brackets are Swiss-Prot proteins with that EC number.